NAA50 (N-alpha-acetyltransferase 50, NatE catalytic subunit)
Homo sapiens, iPTMnet

Substrates (acetylation sites) (1):
- NAA50 (N-alpha-acetyltransferase 50, NatE catalytic subunit): K140 (UniProt); K34 (UniProt); K37 (UniProt); PMID 19744929, 19608861
